Fosinopril
Homo sapiens, Comparative Toxicogenomics Database, MeSH D017328

Interactions in context:
- ABCC1 protein results in decreased susceptibility to Fosinopril (PMID 22095822)
- ABCC2 protein results in decreased susceptibility to Fosinopril (PMID 22095822)
- ABCC2 protein results in increased export of Fosinopril (PMID 22095822)
- desloratadine inhibits the reaction [ABCC2 protein results in increased export of Fosinopril] (PMID 22095822)
- Loratadine inhibits the reaction [ABCC2 protein results in increased export of Fosinopril] (PMID 22095822)
- Methotrexate inhibits the reaction [ABCC2 protein results in increased export of Fosinopril] (PMID 22095822)
- Fosinopril inhibits the reaction [SLC15A1 protein results in increased uptake of glycylsarcosine] (PMID 18713951)
